Left side:
- plasmodiophorol A [plasmodiophorol A(1−)]: CHEBI:194366; formula C18H29O4, charge -1; SMILES CC[C@H](O)[C@@H]1C[C@@H]2O[C@@H]2[C@H]1/C=C\CCCCCCCC(=O)[O-]
- H2O [water]: CHEBI:15377; formula H2O, charge 0; SMILES O
Right side:
- plasmodiophorol C [plasmodiophorol C(1−)]: CHEBI:194368; formula C18H31O5, charge -1; SMILES CC[C@H](O)[C@@H]1C[C@@H](O)[C@H](O)[C@H]1/C=C\CCCCCCCC(=O)[O-]
Reaction SMILES (left to right): [H][C@@]1([C@@H](O)CC)C[C@@H]2O[C@@H]2[C@H]1/C=C\CCCCCCCC(=O)[O-].[H]O[H]>>[H][C@@]1([C@@H](O)CC)C[C@@H](O)[C@H](O)[C@H]1/C=C\CCCCCCCC(=O)[O-]
Status: approved, chemically balanced.

Literature: PMID:35835431, PMID:34450267

These participants make up RHEA:75611: plasmodiophorol A + H2O = plasmodiophorol C
